# Xyloside xylosyltransferase 1 (gene XXYLT1, UniProt Q8NBI6, HMDBP12008, locus 3q29); also called UDP-xylose:alpha-xyloside alpha-1,3-xylosyltransferase

Organism: Homo sapiens
EC: 2.4.2.62
Specific function: Alpha-1,3-xylosyltransferase, which elongates the O-linked xylose-glucose disaccharide attached to EGF-like repeats in the extracellular domain of Notch proteins by catalyzing the addition of the second xylose.

## Reactions
UDP-D-Xylose + alpha-D-xylose-(1->3)-beta-D-glucosyl-R = Uridine 5'-diphosphate + alpha-D-xylose-(1->3)-alpha-D-xylose-(1->3)-beta-D-glucosyl-R (experimental data)

## Associated metabolites
UDP-D-Xylose; Uridine 5'-diphosphate

## Gene Ontology
Cellular component: endoplasmic reticulum membrane; integral to membrane
Molecular function: transferase activity, transferring pentosyl groups